iEC042_1314: Translation
Organism: Escherichia coli 042
1 reaction and 1 gene.

1. Pseudouridylate synthase (PSUDS)
   2 H+ + Alpha-D-Ribose 5-phosphate + Uracil => H2O + Pseudouridine 5 phosphate C9H11N2O9P  (cytosol)
   Genes: rluD [EC042_2796]